Organism: Arabidopsis thaliana
Source: PlantGSEA

Genes (17):
WRKY2, WRKY13, WRKY68, WRKY51, WRKY75, WRKY43, WRKY71, WRKY57, WRKY50, WRKY24, WRKY8, WRKY49, WRKY56, WRKY59, WRKY28, WRKY48, WRKY12

Set: WRKY_TRANSCRIPTION_FACTOR_SUPERFAMILY_GROUP_II-C
WRKY Transcription Factor Superfamily ,Group II-c
Collection: other
